Automatic matches of the figure's words to Homo sapiens gene names (unchecked): PAM, LRIT1, SHCBP1, MAX, LYST, SGTA, SLCO6A1, GSTK1, GSTA1, GSTA2, GSTA3, GSTA4, GSTA5, GSTM1, GSTM2, GSTM3, GSTM4, GSTM5, GSTO1, GSTO2, GSTP1, GSTT1, GSTT2, GSTZ1, GSTT2B

Caption: Anthocyanin biosynthetic pathway and their gene-expression levels in potato skin and flesh
Paper: Combined Metabolome and Transcriptome Analyses Reveals Anthocyanin Biosynthesis Profiles Between Purple and White Potatoes. Miaomiao He, et al. Int J Mol Sci. 2024 Dec;25(23). PMC11641821, F5
Pathway figure: Combined Metabolome and Transcriptome Analyses Reveals Anthocyanin Biosynthesis Profiles Between Purple and White Potatoes
